Possible Mus musculus genes, matched automatically to the figure's text: Vip, ac, pc, pk

Caption: A schematic representation of GnIH action at the hypothalamic-pituitary levels. GnIH neurons project to hypothalamic GnRH neurons and pituitary gonadotropes, and GnIH directly acts via Gαi-coupled GPR147 or GPR74 expressed in its target cells. GnRH neurons are activated by kisspeptin or vasoactive intestine peptide (VIP) stimulation. GnIH has no direct inhibitory effect on kisspeptin/Gαq-coupled GPR54-induced Ca2+ or PKC pathway. Although kisspeptin/GPR54 pathway is not the direct target of GnIH action, GnIH may regulate kisspeptin neuronal activity via direct fiber contact and GnIH receptor expressed in kisspeptin neurons. On the other hands, GnIH effectively inhibits VIP/Gαs-coupled VPAC2-induced pathway by specifically acting on adenylate cyclase (AC)/cAMP/protein kinase A (PKA)-dependent pathway. In gonadotropes, GnIH exerts its inhibitory effect via AC/cAMP/PKA pathway, thus Gαs-coupled GnRH receptor signaling is specifically inhibited by GnIH.
Paper: Molecular Mechanisms of Gonadotropin-Inhibitory Hormone (GnIH) Actions in Target Cells and Regulation of GnIH Expression. You Lee Son, et al. Front Endocrinol (Lausanne). 2019;10:110. PMC6397841, Figure 1
Pathway figure: GnIH action at the hypothalamic-pituitary levels
